Sorting nexin-20 (gene SNX20, UniProt Q2T9W1, BMDBP02832)

Organism: Bos taurus
Type: enzyme
General function: Involved in phosphoinositide binding
Specific function: May play a role in cellular vesicle trafficking. Has been proposed to function as a sorting protein that targets SELPLG into endosomes, but has no effect on SELPLG internalization from the cell surface, or on SELPLG-mediated cell-cell adhesion.

Associated metabolites
1-Phosphatidyl-1D-myo-inositol 3-phosphate